Cdkn3 (MGI:MGI:1919641)
GO-CAM causal activity model. Organism: Mus musculus.

Annotated activities:
- Cdkn3 acts causally upstream of or within DNA damage response [sequence orthology: PMID 24550317]
- Cdkn3 acts causally upstream of or within regulation of cell cycle [sequence orthology: GO_REF:0000008]
- Cdkn3 has protein binding; input Ms4a3 [physical interaction: PMID 15704002]
- Cdkn3 has protein serine/threonine phosphatase activity [sequence orthology: GO_REF:0000008]
- Cdkn3 has protein tyrosine phosphatase activity [sequence orthology: GO_REF:0000008]